Regulon: ScrR regulon
Species: Streptococcus thermophilus CNRZ1066
Database: RegPrecise 3
Biological process: Sucrose utilization
Effector: Sucrose-6-phosphate
Regulator family: LacI
Regulator locus tag: str1737, str1736
Regulog: ScrR - Streptococcaceae
Regulator type: Transcription factor
Regulation mode: repressor
Size: 5 genes in 2 operons
Method: comparative genomics reconstruction; positions are relative to the first gene's start codon

Regulated operons:
- scrB-scrR-scrR. Sites: TATGTCAAACGTTTAGCATT at -106 (score 6.2); TAGGTAAAACGTTTACTATA at -52 (score 5.2). Genes: scrB (str1735): Sucrose-6-phosphate hydrolase (EC 3.2.1.26); scrR (str1736): Sucrose utilization regulator ScrR, LacI family; scrR (str1737): Sucrose utilization regulator ScrR, LacI family.
- scrA-scrK. Site: AATGCTAAACGTTTGACATA at -156 (score 6.1). Genes: scrA (str1734): Sucrose-specific PTS system, EIIABC component (EC 2.7.1.69); scrK (str1733): Fructokinase (EC 2.7.1.4).
